MNXR202618: [3-methyl-2-oxobutanoate dehydrogenase (2-methylpropanoyl-transferring)]-phosphatase

Reaction: L-seryl-[3-methyl-2-oxobutanoate dehydrogenase] (MNXM1090697) + phosphate (MNXM9) = O-phospho-L-seryl-[3-methyl-2-oxobutanoate dehydrogenase] (MNXM1090698) + H2O (WATER)
Not balanced or not checked.
Compounds:
- L-seryl-[3-methyl-2-oxobutanoate dehydrogenase] (MNXM1090697; rheaG:13695)
- phosphate (MNXM9; chebi:43474), HO4P, charge -2, SMILES [H]OP(=O)([O-])[O-]
- O-phospho-L-seryl-[3-methyl-2-oxobutanoate dehydrogenase] (MNXM1090698; rheaG:13696)
- H2O (WATER; mnx:WATER), H2O, charge 0, SMILES [H]O[H]
EC numbers: 3.1.3.52 ([3-methyl-2-oxobutanoate dehydrogenase (2-methylpropanoyl-transferring)]-phosphatase)

The same reaction in each source database:
- Rhea 77247: O-phospho-L-seryl-[3-methyl-2-oxobutanoate dehydrogenase] + H2O = L-seryl-[3-methyl-2-oxobutanoate dehydrogenase] + phosphate
